Genome-wide association study for mammary structure in Canadian Angus cows
Genome-wide association study for mammary structure in Canadian Angus cows. Kajal Devani, et al. PLoS One. 2020;15(8):e0237818. PMC7451565, F4

. Genes identified in proximity to SNP windows that explained > 0.5% variance for teat score in Canadian Angus cows, and their involvement in the Cell Cycle, Cellular Assembly and Organization, and Cellular Function and Maintenance KEGG Pathway.

Candidate Homo sapiens genes, from OCR of the figure and alias matching: TLR6, EPHB1, RIOK3, APCS, CRP, SMAD2, SMAD3, EOMES, PADI4, PADI3, PADI1
Candidate Mus musculus genes, from OCR of the figure and alias matching: Tlr6, Ephb1, Riok3, Apcs, Crp, Smad2, Smad3, Eomes, Padi4, Padi3, Padi1
